Organism: Pseudomonas aeruginosa PAO1
Source: PAMDB

Proteins
allantoicase (alc, PA1515)

Metabolites
Hydrogen ion; Water; Urea; S-ureidoglycolate; (S)-(+)-allantoin; allantoate

Pathway: allantoin degradation to ureidoglycolate I (urea producing) (PWY-5697)